ML 7
Squalus acanthias, Comparative Toxicogenomics Database, MeSH C070571

Interactions in context:
- ML 7 inhibits the reaction [NPPA protein results in increased secretion of Chlorides] (PMID 12444471)
- ML 7 promotes the reaction [Procaine inhibits the reaction [NPPA protein results in increased secretion of Chlorides]] (PMID 12444471)
